tetracenomycin C biosynthesis

Organisms with evidence: Streptomyces glaucescens, Streptomyces olivaceus, Streptomyces venezuelae ATCC 10712
Source: MetaCyc
The source copy stores no step order; order and directions below are inferred from shared metabolites.

Reactions in order:
1. malonyl-CoA + H+ => acetyl-CoA + CO2 (EC 4.1.1.9; MALONYL-COA-DECARBOXYLASE-RXN)
   enzyme: malonyl-CoA decarboxylase [Streptomyces glaucescens], encoded by tcmK (P16538), tcmL (P16539), tcmM (P12884)
2. acetyl-CoA + 9 malonyl-CoA + H2O + 8 H+ => 3,5,7,9,11,13,15,17,19-nonaoxoicosanoate + 10 coenzyme A + 9 CO2 (EC 2.3.1; RXN-11975)
   enzyme: elloramycin polyketide synthase [Streptomyces olivaceus], encoded by elmM (A8KQY0) + elmL (A8KQX7) + elmK (A8KQX2)
   enzyme: jadomycin polyketide synthase [Streptomyces venezuelae], encoded by jadC (Q56165) + jadB (Q56164) + jadA (Q56163)
   enzyme: jadomycin polyketide synthase [Streptomyces glaucescens], encoded by tcmK (P16538), tcmL (P16539), tcmM (P12884)
3. 3,5,7,9,11,13,15,17,19-nonaoxoicosanoate => 3,5-dioxo-6-[4,5,7-trihydroxy-3-(3-oxobutanoyl)naphthalen-2-yl]hexanoate + 2 H2O (EC 4.2.1; RXN-15413)
   enzyme: tetracenomycin aromatase [Streptomyces glaucescens], encoded by tcmN (P16559)
   enzyme: elloramycin aromatase [Streptomyces olivaceus], encoded by elmNI (A8KQY4)
4. 3,5-dioxo-6-[4,5,7-trihydroxy-3-(3-oxobutanoyl)naphthalen-2-yl]hexanoate => tetracenomycin F2 + H2O (EC 4.2.1; RXN-15412)
   enzyme: tetracenomycin third ring cyclase [Streptomyces glaucescens], encoded by tcmJ (P16558)
   enzyme: elloramycin third ring cyclase [Streptomyces olivaceus], encoded by elmJ (Q9L4X8)
5. tetracenomycin F2 => tetracenomycin F1 + H2O (EC 4.2.1.154; RXN-15056)
   enzyme: tetracenomycin F2 cyclase, gene not recorded
   enzyme: tetracenomycin F2 cyclase [Streptomyces glaucescens], encoded by tcmI (P39890)
   enzyme: ElmI [Streptomyces olivaceus], encoded by elmI (A8KQW5)
6. tetracenomycin F1 + oxygen => tetracenomycin D3 + H2O + H+ (EC 1.13.12.21; RXN-14695)
   enzyme: tetracenomycin F1 monooxygenase [Streptomyces glaucescens], encoded by tcmH (P39889)
   enzyme: tetracenomycin F1 monooxygenase [Streptomyces olivaceus], encoded by elmH (Q9L4Y0)
7. S-adenosyl-L-methionine + tetracenomycin D3 => tetracenomycin B3 + S-adenosyl-L-homocysteine (EC 2.1.1.-; RXN-15409)
   enzyme: tetracenomycin D3 3-O-methyltransferase [Streptomyces olivaceus], encoded by elmNII (A8KQY8)
   enzyme: tetracenomycin D3 3-O-methyltransferase [Streptomyces glaucescens], encoded by tcmN (P16559)
8. S-adenosyl-L-methionine + tetracenomycin B3 => tetracenomycin E + S-adenosyl-L-homocysteine + H+ (EC 2.1.1.-; RXN-15435)
   enzyme: tetracenomycin B3 8-O-methyl transferase [Streptomyces glaucescens], encoded by tcmO (P39896)
9. S-adenosyl-L-methionine + tetracenomycin E => tetracenomycin A2 + S-adenosyl-L-homocysteine (EC 2.1.1.-; RXN-15436)
   enzyme: tetracenomycin E C-9 O-methyltransferase [Streptomyces glaucescens], encoded by tcmP (P39887)
10. tetracenomycin A2 + 2 oxygen + 2 NADPH + 2 H+ => tetracenomycin C + H2O + 2 NADP+ (EC 1.14.13.200; RXN-15434)
   enzyme: tetracenomycin A2 C4,C4A,C12A hydroxylase [Streptomyces glaucescens], encoded by tcmG (P39888); cofactors: FAD

Genes (21): tcmK, tcmL, tcmM, elmM, elmL, elmK, jadC, jadB, jadA, tcmN, elmNI, tcmJ, elmJ, tcmI, elmI, tcmH, elmH, elmNII, tcmO, tcmP, tcmG

Identifier: PWY-7485
Pathway class: Antibiotic Biosynthesis
Expected taxonomic range: Actinobacteria
